EATING OURSELVES TO DEATH AND DESPAIR: THE CONTRIBUTION OF ADIPOSITY AND INFLAMMATION TO DEPRESSION
EATING OURSELVES TO DEATH AND DESPAIR: THE CONTRIBUTION OF ADIPOSITY AND INFLAMMATION TO DEPRESSION. Richard C. Shelton, et al. Prog Neurobiol. ;91(4):275-299. PMC2929810, Figure 4

Inflammatory signaling pathways activate indoleamine 2,3-dioxygenase (IDO) which converts tryptophan to the neuroactive metabolite intermediary kynurenine. IDO activation is thought to compete with tryptophan hydroxylase (TH) metabolism of serotonin (5-HT). Kynurenine is then metabolized by kynurenine hydroxylase to kynurenic acid, which activates α7 nicotinic receptors leading to inhibition of the presynaptic release of dopamine. However, kynurenine is also metabolized via the kynurenine 3-monooxygenase (KMO) pathway to QUIN, a potent activator of NMDA receptors and lipid peroxidation, which is thought to underlie the neurotoxic effects of IDO activation. Inflammatory signals also activate P38 MAPK, which phosphorylates the serotonin transport (5HTT), increasing the uptake of serotonin. (AAAD=aromatic amino acid decarboxylase)

Possible Homo sapiens genes, matched automatically to the figure's text: MAPK12, SLC6A4, MAPK11, MAPK1, MAPK3, MAPK8, TH, MAPK13, MAPK14, KMO, IDO1, MAPK10, MAPK9, RPRD1B
